Methdilazine H1-Antihistamine Blood Vessel Constriction Action Pathway (SMP0175013, PW176700)

Organism: Homo sapiens
Category: Metabolite Pathway / Drug Action

Summary
Methdilazine is an H1-antihistamine. H1-antihistamines interfere with the agonist action of histamine at the H1 receptor and are administered to attenuate inflammatory process in order to treat conditions such as allergic rhinitis, allergic conjunctivitis, and urticaria. H1-antihistamines act on H1 receptors in T-cells to inhibit the immune response, in blood vessels to constrict dilated blood vessels, and in smooth muscles of lungs and intestines to relax those muscles. Allergies causes blood vessel dilation which causes swelling (edema) and fluid leakage. Methdilazine inhibits the H1 histamine receptor on blood vessel endothelial cells. This normally activates the Gq signalling cascade which activates phospholipase C which catalyzes the production of Inositol 1,4,5-trisphosphate (IP3) and Diacylglycerol (DAG). Because of the inhibition, IP3 doesn't activate the release of calcium from the sarcoplasmic reticulum, and DAG doesn't activate the release of calcium into the cytosol of the endothelial cell. This causes a low concentration of calcium in the cytosol, and it, therefore, cannot bind to calmodulin. Calcium bound calmodulin is required for the activation of the calmodulin-binding domain of nitric oxide synthase. The inhibition of nitric oxide synthesis prevents the activation of myosin light chain phosphatase. This causes an accumulation of myosin light chain-phosphate which causes the muscle to contract and the blood vessel to constrict, decreasing the swelling and fluid leakage from the blood vessels caused by allergens.

Proteins
Protein kinase C alpha type (PRKCA, P17252); Histamine H1 receptor (HRH1, P35367); Nitric oxide synthase, endothelial (NOS3, P29474); Voltage-dependent P/Q-type calcium channel subunit alpha-1A (CACNA1A, O00555); Voltage-dependent L-type calcium channel subunit beta-1 (CACNB1, Q02641); Voltage-dependent calcium channel subunit alpha-2/delta-2 (CACNA2D2, Q9NY47); Inositol 1,4,5-trisphosphate receptor type 1 (ITPR1, Q14643); Myosin light chain 3 (MYL3, P08590); Calmodulin-1 (CALM1, P0DP23); Myosin light chain kinase, smooth muscle (MYLK, Q15746); Phospholipase; Calmodulin

Genes in the diagram
GNAQ, PLCB1, PPP1CB

Compounds and other labels in the diagram
Activation; Calcium; Citrulline; diacylglycerol; FAD; Flavin Mononucleotide; Histamine; Hydrogen Ion; Inhibition; Inositol 1,4,5-trisphosphate; L-Arginine; Magnesium; Manganese; Methdilazine; NADP; NADPH; Nitric oxide; Oxygen; Phosphatidylinositol 4,5-bisphosphate; Protein; Tetrahydrobiopterin; Water

References
PMID 22035879, PMID 7913608, PMID 2174351, PMID 26499181, PMID 2890562, PMID 6701456, PMID 6387510, PMID 1678430, PMID 4074605, PMID 6449094, PMID 6385987, PMID 7925473, PMID 12508121, PMID 3417683, PMID 3357795, PMID 2789520, PMID 11118617